Relations of Homo sapiens prostaglandin J2 in Recon X, through Pathway Commons
These relations were computed from reaction records, so a cited paper may support only one of the underlying steps.

prostaglandin J2 is produced from prostaglandin D2(1-) [PMID 8521498, 9755286, 10200320, 11786541].
prostaglandin J2 is used to produce prostaglandin D2(1-) [PMID 8521498, 9755286, 10200320, 11786541].
prostaglandin J2 reacts with glutathionate(1-) [PMID 9755286].